Organism: Lactobacillus johnsonii (strain CNCM I-12250 / La1 / NCC 533)

Member: Lipoprotein signal peptidase, gene lspA (LJ_1187), UniProt Q74JC2, EC 3.4.23.36
  Release of signal peptides from bacterial membrane prolipoproteins. Hydrolyzes -Xaa-Yaa-Zaa-|-(S,diacylglyceryl)Cys-, in which Xaa is hydrophobic (preferably Leu), and Yaa (Ala or Ser) and Zaa (Gly or Ala) have small, neutral side chains.
  Location: Cell membrane; Multi-pass membrane protein
  Function: This protein specifically catalyzes the removal of signal peptides from prolipoproteins.
  Evidence for the pathway: by sequence model

Pathway: lipoprotein biosynthesis (signal peptide cleavage) (protein modification) in Lactobacillus johnsonii (strain CNCM I-12250 / La1 / NCC 533).
